Caption: Pathways for P­(3HB-co-4HB) biosynthesis from glucose/CO2 by engineered strain of C. necator. The new pathway demonstrated in this study is highlighted with a light green background, and the previously reported pathway is indicated in brown dotted box. PhaA, β-ketothiolase; Had and PaaH1, NAD-dependent (S)-3HB-CoA dehydrogenases; Crt2, crotonase; 4HcDNm, 4HB-CoA dehydratase derived from N. maritimus; PhaCNSDG, N149S/D171G mutant of PHA synthase from A. caviae; OgdA, 2-oxoglutarate decarboxylase; Sad/GabD, succinate semialdehyde dehydrogenase; SucD, CoA-dependent succinate semialdehyde dehydrogenase (acetylating); 4HbD, 4HB-CoA dehydrogenase; OrfZ/Cat2, CoA transferase
Paper: An Oxygen-Tolerant
Archaeal Dehydratase Enables a
Synthetic Pathway for 4‑Hydroxybutyrate-Containing Polyesters
from Glucose and CO2 in Cupriavidus necator
. Kai-Hee Huong, et al. ACS Synth Biol. 2026 May 19;15(6). PMC13288912, F1
Pathway figure: Pathways for P­(3HB-co-4HB) biosynthesis from glucose/CO2 by engineered strain of C
